(9E)-octadecenoyl-CoA + hexadecan-1-ol = hexadecyl (9E)-octadecenoate + CoA
Rhea reaction RHEA:44128

Left side:
- (9E)-octadecenoyl-CoA [trans-9-octadecenoyl-CoA(4−)]: CHEBI:77537; formula C39H64N7O17P3S, charge -4; SMILES CCCCCCCC/C=C/CCCCCCCC(=O)SCCNC(=O)CCNC(=O)[C@H](O)C(C)(C)COP(=O)([O-])OP(=O)([O-])OC[C@H]1O[C@@H](n2cnc3c(N)ncnc32)[C@H](O)[C@@H]1OP(=O)([O-])[O-]
- hexadecan-1-ol: CHEBI:16125; formula C16H34O, charge 0; SMILES CCCCCCCCCCCCCCCCO
Right side:
- hexadecyl (9E)-octadecenoate [hexadecyl elaidate]: CHEBI:84072; formula C34H66O2, charge 0; SMILES CCCCCCCC/C=C/CCCCCCCC(=O)OCCCCCCCCCCCCCCCC
- CoA [coenzyme A(4−)]: CHEBI:57287; formula C21H32N7O16P3S, charge -4; SMILES CC(C)(COP(=O)([O-])OP(=O)([O-])OC[C@H]1O[C@@H](n2cnc3c(N)ncnc32)[C@H](O)[C@@H]1OP(=O)([O-])[O-])[C@@H](O)C(=O)NCCC(=O)NCCS
Reaction SMILES (left to right): CCCCCCCC/C=C/CCCCCCCC(=O)SCCNC(=O)CCNC(=O)[C@H](O)C(C)(C)COP(=O)([O-])OP(=O)([O-])OC[C@H]1O[C@@H](N2C=NC3=C2N=CN=C3N)[C@H](O)[C@@H]1OP(=O)([O-])[O-].CCCCCCCCCCCCCCCCO>>CCCCCCCC/C=C/CCCCCCCC(=O)OCCCCCCCCCCCCCCCC.CC(C)(COP(=O)([O-])OP(=O)([O-])OC[C@H]1O[C@@H](N2C=NC3=C2N=CN=C3N)[C@H](O)[C@@H]1OP(=O)([O-])[O-])[C@@H](O)C(=O)NCCC(=O)NCCS
Status: approved, chemically balanced.

Enzymes curated in Swiss-Prot (1 proteins, 1 organisms):
- Mycobacterium tuberculosis (strain ATCC 25618 / H37Rv): papA5, Phthiocerol/phthiodiolone dimycocerosyl transferase (P9WIN5; physiological direction left-to-right; experimental; PMID:15070765)

Literature: PMID:15070765
